Citrate carrier (citT, Z0756, UniProt P0AE75); also called Citrate transporter, Citrate/succinate antiporter

Organism: Escherichia coli K-12 MG1655
Location: Cell inner membrane; Multi-pass membrane protein
General function: Involved in transporter activity
Specific function: Responsible for the uptake of citrate in exchange to the efflux of succinate. Has a relatively broad specificity for C(4)- dicarboxylates and tricarboxylates

Gene Ontology
Component: cell part; membrane
Function: transporter activity
Process: cation transport; establishment of localization; ion transport; monovalent inorganic cation transport; sodium ion transport; transmembrane transport; transport

References
PMID 11258796, PMID 11206551